Organism: Homo sapiens

Steps (the source gives no order; links and order are inferred where one step's product is used by another):

1. Complex assembly
Inputs: EGF [extracellular region] + EGFR [integral to membrane]
Outputs: EGF/EGFR [integral to membrane]
Catalysed by: Ca2+ [cytoplasm] | ETA receptor/Endothelin-1 [integral to membrane]
Positive regulators: the process response to oxidative stress
Where:
  EGF/EGFR = complex of EGFR, EGF
  ETA receptor/Endothelin-1 = complex of ETA (EDNRA), ET1 (EDN1)
References, PMID: 8596637, 9595433, 16261333, 10499523, 16391241
Leads to: step 2

2. Complex assembly
Inputs: 2 EGF/EGFR
Outputs: EGF/EGFR dimer {active}
Location: integral to membrane
Where:
  EGF/EGFR dimer {active} = complex of 2 EGFR {O4'-phospho-L-tyrosine}, 2 EGF
References, PMID: 8596637, 16261333, 10499523, 16391241
Leads to: step 3

3. Complex assembly
Inputs: EGF/EGFR dimer {active} [integral to membrane] + SHC (SHC1)
Outputs: EGF/EGFR dimer/SHC {active} [integral to membrane]
Where:
  EGF/EGFR dimer/SHC {active} = complex of SHC (SHC1) {O4'-phospho-L-tyrosine at 239, O4'-phospho-L-tyrosine at 240, O4'-phospho-L-tyrosine at 317}, 2 EGFR {O4'-phospho-L-tyrosine}, 2 EGF
References, PMID: 8596637, 10499523
Leads to: step 4

4. Complex assembly
Inputs: GRB2/SOS1 {form 1} + EGF/EGFR dimer/SHC {active} [integral to membrane]
Outputs: EGF/EGFR dimer/SHC/GRB2/SOS1 {active} [integral to membrane]
Where:
  GRB2/SOS1 {form 1} = complex of Grb2, SOS1
  EGF/EGFR dimer/SHC/GRB2/SOS1 {active} = complex of SHC (SHC1) {O4'-phospho-L-tyrosine at 239, O4'-phospho-L-tyrosine at 240, O4'-phospho-L-tyrosine at 317}, SOS1, 2 EGFR {O4'-phospho-L-tyrosine}, 2 EGF, Grb2
References, PMID: 8596637, 10499523
Leads to: step 5, step 7

5.
Inputs: mTOR
Outputs: mTOR {active, O-phospho-L-serine at 2448}
Catalysed by: EGF/EGFR dimer/SHC/GRB2/SOS1 {active} [integral to membrane]
References, PMID: 10499523
Leads to: step 6

6.
Inputs: mTOR {active, O-phospho-L-serine at 2448}

7.
Inputs: GTP + HRAS/GDP {inactive}
Outputs: HRAS/GTP {active} + GDP
Catalysed by: EGF/EGFR dimer/SHC/GRB2/SOS1 {active} [integral to membrane]
Where:
  HRAS/GDP {inactive} = complex of GDP, HRAS
  HRAS/GTP {active} = complex of HRAS, GTP
References, PMID: 8596637, 10499523

Participating genes (9): EDN1, EDNRA, EGF, EGFR, GRB2, HRAS, MTOR, SHC1, SOS1

Pathway: EGFR-dependent Endothelin signaling events
NCI-Nature Pathway Interaction Database et_egfrpathway